Pathway: Siderophore biosynthesis
Organism: Cochliobolus miyabeanus (Brown spot disease fungus) (Bipolaris oryzae)

Class: Siderophore biosynthesis

Member: Nonribosomal peptide synthetase 6, gene NPS6, UniProt Q09MP5, EC 6.3.2.-
  Function: NRPS involved in extracellular coprogen-type siderophores biosynthesis including coprogen, neocoprogen I and neocoprogen II (PubMed:17056706). The role of extracellular siderophores in fungal virulence to plants is to supply iron to the fungus during plant infection, but not to act as phytotoxins, depriving their hosts of iron (PubMed:17056706).
  Evidence for the pathway: experimental (PMID:17056706)
